Pathway: Fatty Acid Beta-Oxidation
Organism: Homo sapiens
SIGNOR pathway: SIGNOR-FABO

β-Oxidation of fatty acids is a mitochondrial catabolic pathway in which long-chain acyl-CoA molecules are progressively degraded into acetyl-CoA units. Once inside the mitochondrial matrix, the acyl-CoA undergoes a repetitive sequence of four enzymatic reactions: an initial dehydrogenation by acyl-CoA dehydrogenase generates a trans-Δ²-enoyl-CoA and produces FADH₂; hydration of the double bond by enoyl-CoA hydratase yields L-3-hydroxyacyl-CoA; a second dehydrogenation catalyzed by L-3-hydroxyacyl-CoA dehydrogenase forms 3-ketoacyl-CoA and produces NADH; finally, thiolytic cleavage by β-ketothiolase releases one molecule of acetyl-CoA and a shortened acyl-CoA that immediately re-enters the cycle. Through repeated cycling, the entire fatty acid chain is successively converted into acetyl-CoA, while the generated NADH and FADH₂ feed the electron transport chain, making β-oxidation a major contributor to cellular ATP production.

Causal relations, from stimulus to outcome:
- butyrate (small molecule) up-regulates the quantity of butyryl-CoA(4-) (small molecule) as its precursor.
  Evidence (PMID 40953271; Homo sapiens): Acyl-CoA synthetase medium-chain family member 3 (ACSM3) mainly accounts for catalyzing the MCFAs to produce the corresponding acyl-CoA, which is crucial for FAO
- palmitoyl-CoA(4-) (small molecule) up-regulates the quantity of (E)-hexadec-2-enoyl-CoA(4-) (small molecule) as its precursor.
  Evidence (PMID 20490924; Homo sapiens): VLCAD is a dimer of two identical subunits bound to the inner mitochondrial membrane (Fig. 1) and accepts long chain acyl-CoAs as substrate (Fig. 4a).The different ACADs catalyze the following reaction: acyl-CoA + FAD - trans-2-enoyl-CoA + FADH2
- FAD(3-) (chemical) up-regulates the quantity of FADH2(2-) (small molecule) as its precursor.
  Evidence (PMID 21237683; Homo sapiens): Long-chain fatty acids are an important source of energy in muscle and heart where the acyl-CoA dehydrogenases (ACADs) participate in consecutive cycles of β-oxidation to generate acetyl-CoA and reducing equivalents for generating energy.
  Evidence (PMID 20490924; Homo sapiens): VLCAD is a dimer of two identical subunits bound to the inner mitochondrial membrane (Fig. 1) and accepts long chain acyl-CoAs as substrate (Fig. 4a).The different ACADs catalyze the following reaction: acyl-CoA + FAD - trans-2-enoyl-CoA + FADH2
- acyl-CoA(4-) (chemical) up-regulates the quantity of coenzyme A(4-) (small molecule) as its precursor.
  Evidence (PMID 38656551; Homo sapiens): Acetyl-CoAacyltransferase2 (ACAA2) is a key enzyme in the fatty acid oxidation pathway that catalyzes the final step of mitochondrial β oxidation, which plays an important role in fatty acid metabolism.
- ACADM (Medium-chain specific acyl-CoA dehydrogenase, mitochondrial) up-regulates the quantity of trans-dec-2-enoyl-CoA (small molecule) by chemical modification.
  Evidence (PMID 3035565; Homo sapiens): Medium-chain acyl-CoA dehydrogenase (MCAD; acyl-CoA: (acceptor) 2,3- oxidoreductase, EC 1.3.99.3) is one of three similar enzymes that catalyze the initial step of fatty acid beta-oxidation.
- ACADM up-regulates the quantity of FADH2(2-) (small molecule) by chemical modification.
  Evidence (PMID 3035565; Homo sapiens): Medium-chain acyl-CoA dehydrogenase (MCAD; acyl-CoA: (acceptor) 2,3- oxidoreductase, EC 1.3.99.3) is one of three similar enzymes that catalyze the initial step of fatty acid beta-oxidation.
- ACADM up-regulates the quantity of trans-oct-2-enoyl-CoA(4-) (small molecule) by chemical modification.
  Evidence (PMID 3035565; Homo sapiens): Medium-chain acyl-CoA dehydrogenase (MCAD; acyl-CoA: (acceptor) 2,3- oxidoreductase, EC 1.3.99.3) is one of three similar enzymes that catalyze the initial step of fatty acid beta-oxidation.
- ACADS (Short-chain specific acyl-CoA dehydrogenase, mitochondrial) up-regulates the quantity of crotonoyl-CoA(4-) (small molecule) by chemical modification.
  Evidence (PMID 11134486; Homo sapiens): Short-chain acyl-CoA dehydrogenase (SCAD) (EC 1.3.99.2) is the first enzyme of the mitochondrial short-chain β-oxidation spiral catalyzing the dehydrogenation of C4 and C6 fatty acids
- ACADS up-regulates the quantity of FADH2(2-) (small molecule) by chemical modification.
  Evidence (PMID 21237683; Homo sapiens): Long-chain fatty acids are an important source of energy in muscle and heart where the acyl-CoA dehydrogenases (ACADs) participate in consecutive cycles of β-oxidation to generate acetyl-CoA and reducing equivalents for generating energy.
  Evidence (PMID 11134486; Homo sapiens): Short-chain acyl-CoA dehydrogenase (SCAD) (EC 1.3.99.2) is the first enzyme of the mitochondrial short-chain β-oxidation spiral catalyzing the dehydrogenation of C4 and C6 fatty acids
- ACADS up-regulates the quantity of trans-hex-2-enoyl-CoA(4-) (small molecule) by chemical modification.
  Evidence (PMID 21237683; Homo sapiens): Long-chain fatty acids are an important source of energy in muscle and heart where the acyl-CoA dehydrogenases (ACADs) participate in consecutive cycles of β-oxidation to generate acetyl-CoA and reducing equivalents for generating energy.
- ACAT1 (Acetyl-CoA acetyltransferase, mitochondrial) up-regulates the quantity of acetyl-CoA(4-) (small molecule) by chemical modification.
  Evidence (PMID 31268215; Homo sapiens): The mitochondrial acetoacetyl‐CoA thiolase (commonly known as β‐ketothiolase [T2]; EC 2.3.1.9; encoded by the ACAT1 gene) is a ubiquitous and important enzyme for ketone body synthesis and degradation as well as in isoleucine catabolismIn the biosynthetic direction, thiolases catalyze the formation of a carbon‐carbon bond through a Claisen condensation mechanism (from two acetyl‐CoA molecules) and in the reverse, degradative direction a C‐C bond is broken through thiolysis (in the presence of CoA), resulting in chain shortening of the acyl chain by two carbon atoms (in case the substrate is an unbranched acyl chain) or by three atoms (in case the substrate is a 2‐methyl‐branched acyl chain), such as for example catalyzed by the T2
- ACADL (Long-chain specific acyl-CoA dehydrogenase, mitochondrial) up-regulates the quantity of FADH2(2-) (small molecule) by chemical modification.
  Evidence (PMID 18227065; Homo sapiens): Very-long-chain acyl-CoA dehydrogenase (VLCAD) is a member of the family of acyl-CoA dehydrogenases (ACADs). Very-long-chain acyl-CoA dehydrogenase (VLCAD)3 is one of five acyl-CoA dehydrogenases (ACADs) that catalyze the initial, rate-limiting step of mitochondrial fatty acid β-oxidation, with distinct but overlapping fatty acyl chain-length specificities.When myristoyl-CoA was added, the yellow enzyme solution turned colorless, indicating that the enzyme flavin was reduced by the substrate.
- ACADL up-regulates the quantity of trans-dodec-2-enoyl-CoA(4-) (small molecule) by chemical modification.
  Evidence (PMID 18227065; Homo sapiens): Very-long-chain acyl-CoA dehydrogenase (VLCAD) is a member of the family of acyl-CoA dehydrogenases (ACADs). Very-long-chain acyl-CoA dehydrogenase (VLCAD)3 is one of five acyl-CoA dehydrogenases (ACADs) that catalyze the initial, rate-limiting step of mitochondrial fatty acid β-oxidation, with distinct but overlapping fatty acyl chain-length specificities.When myristoyl-CoA was added, the yellow enzyme solution turned colorless, indicating that the enzyme flavin was reduced by the substrate.
- ACADL up-regulates the quantity of trans-tetradec-2-enoyl-CoA (small molecule) by chemical modification.
  Evidence (PMID 18227065; Homo sapiens): Very-long-chain acyl-CoA dehydrogenase (VLCAD) is a member of the family of acyl-CoA dehydrogenases (ACADs). Very-long-chain acyl-CoA dehydrogenase (VLCAD)3 is one of five acyl-CoA dehydrogenases (ACADs) that catalyze the initial, rate-limiting step of mitochondrial fatty acid β-oxidation, with distinct but overlapping fatty acyl chain-length specificities.When myristoyl-CoA was added, the yellow enzyme solution turned colorless, indicating that the enzyme flavin was reduced by the substrate.
- ECHS1 (Enoyl-CoA hydratase, mitochondrial) up-regulates the quantity of (S)-3-hydroxyhexanoyl-CoA (small molecule) by chemical modification.
  Evidence (PMID 40804397; Homo sapiens): The ECHS1 (short-chain enoyl-CoA hydratase 1) gene is critical for mitochondrial fatty acid β-oxidation and branched-chain amino acid metabolism. In particular, enzymatic assays and molecular characterization from the late 20th to early 21st century confirmed that ECHS1 catalyzes the hydration of short-chain enoyl-CoA, a key step in mitochondrial β-oxidation, essential for metabolic stability.
- ECHS1 up-regulates the quantity of (S)-3-hydroxylauroyl-CoA (small molecule) by chemical modification.
  Evidence (PMID 40804397; Homo sapiens): The ECHS1 (short-chain enoyl-CoA hydratase 1) gene is critical for mitochondrial fatty acid β-oxidation and branched-chain amino acid metabolism. In particular, enzymatic assays and molecular characterization from the late 20th to early 21st century confirmed that ECHS1 catalyzes the hydration of short-chain enoyl-CoA, a key step in mitochondrial β-oxidation, essential for metabolic stability.
- ECHS1 up-regulates the quantity of (S)-3-hydroxydecanoyl-CoA (small molecule) by chemical modification.
  Evidence (PMID 40804397; Homo sapiens): The ECHS1 (short-chain enoyl-CoA hydratase 1) gene is critical for mitochondrial fatty acid β-oxidation and branched-chain amino acid metabolism. In particular, enzymatic assays and molecular characterization from the late 20th to early 21st century confirmed that ECHS1 catalyzes the hydration of short-chain enoyl-CoA, a key step in mitochondrial β-oxidation, essential for metabolic stability.
- ECHS1 up-regulates the quantity of (S)-3-hydroxyoctanoyl-CoA (small molecule) by chemical modification.
  Evidence (PMID 40804397; Homo sapiens): The ECHS1 (short-chain enoyl-CoA hydratase 1) gene is critical for mitochondrial fatty acid β-oxidation and branched-chain amino acid metabolism. In particular, enzymatic assays and molecular characterization from the late 20th to early 21st century confirmed that ECHS1 catalyzes the hydration of short-chain enoyl-CoA, a key step in mitochondrial β-oxidation, essential for metabolic stability.
- ECHS1 up-regulates the quantity of (S)-3-hydroxybutanoyl-CoA (small molecule) by chemical modification.
  Evidence (PMID 40804397; Homo sapiens): The ECHS1 (short-chain enoyl-CoA hydratase 1) gene is critical for mitochondrial fatty acid β-oxidation and branched-chain amino acid metabolism. In particular, enzymatic assays and molecular characterization from the late 20th to early 21st century confirmed that ECHS1 catalyzes the hydration of short-chain enoyl-CoA, a key step in mitochondrial β-oxidation, essential for metabolic stability.
- ACAA2 (3-ketoacyl-CoA thiolase, mitochondrial) up-regulates the quantity of coenzyme A(4-) (small molecule) by chemical modification.
  Evidence (PMID 38656551; Homo sapiens): Acetyl-CoAacyltransferase2 (ACAA2) is a key enzyme in the fatty acid oxidation pathway that catalyzes the final step of mitochondrial β oxidation, which plays an important role in fatty acid metabolism.
- ACAA2 up-regulates the quantity of 3-oxo-fatty acyl-CoA (small molecule) by chemical modification.
  Evidence (PMID 38656551; Homo sapiens): Acetyl-CoAacyltransferase2 (ACAA2) is a key enzyme in the fatty acid oxidation pathway that catalyzes the final step of mitochondrial β oxidation, which plays an important role in fatty acid metabolism.
- ACADVL (Very long-chain acyl-CoA dehydrogenase, mitochondrial) up-regulates the quantity of (E)-hexadec-2-enoyl-CoA(4-) (small molecule) by chemical modification.
  Evidence (PMID 20490924; Homo sapiens): VLCAD is a dimer of two identical subunits bound to the inner mitochondrial membrane (Fig. 1) and accepts long chain acyl-CoAs as substrate (Fig. 4a).The different ACADs catalyze the following reaction: acyl-CoA + FAD - trans-2-enoyl-CoA + FADH2
- ACADVL up-regulates the quantity of FADH2(2-) (small molecule) by chemical modification.
  Evidence (PMID 20490924; Homo sapiens): VLCAD is a dimer of two identical subunits bound to the inner mitochondrial membrane (Fig. 1) and accepts long chain acyl-CoAs as substrate (Fig. 4a).The different ACADs catalyze the following reaction: acyl-CoA + FAD - trans-2-enoyl-CoA + FADH2
- HADH (Hydroxyacyl-coenzyme A dehydrogenase, mitochondrial) up-regulates the quantity of 3-oxohexanoyl-CoA (small molecule) by chemical modification.
  Evidence (PMID 16176262; Homo sapiens): 3-Hydroxyacyl-CoA dehydrogenase (HAD) functions in mitochondrial fatty acid beta-oxidation by catalyzing the oxidation of straight chain 3-hydroxyacyl-CoAs.
- HADH up-regulates the quantity of 3-oxolauroyl-CoA (small molecule) by chemical modification.
  Evidence (PMID 16176262; Homo sapiens): 3-Hydroxyacyl-CoA dehydrogenase (HAD) functions in mitochondrial fatty acid beta-oxidation by catalyzing the oxidation of straight chain 3-hydroxyacyl-CoAs.
- HADH up-regulates the quantity of 3-oxooctanoyl-CoA (small molecule) by chemical modification.
  Evidence (PMID 16176262; Homo sapiens): 3-Hydroxyacyl-CoA dehydrogenase (HAD) functions in mitochondrial fatty acid beta-oxidation by catalyzing the oxidation of straight chain 3-hydroxyacyl-CoAs.
- HADH up-regulates the quantity of NADH(2-) (small molecule) by chemical modification.
  Evidence (PMID 16176262; Homo sapiens): 3-Hydroxyacyl-CoA dehydrogenase (HAD) functions in mitochondrial fatty acid beta-oxidation by catalyzing the oxidation of straight chain 3-hydroxyacyl-CoAs.
- HADH up-regulates the quantity of 3-oxodecanoyl-CoA (small molecule) by chemical modification.
  Evidence (PMID 16176262; Homo sapiens): 3-Hydroxyacyl-CoA dehydrogenase (HAD) functions in mitochondrial fatty acid beta-oxidation by catalyzing the oxidation of straight chain 3-hydroxyacyl-CoAs.
- HADH up-regulates the quantity of acetoacetyl-CoA(4-) (small molecule) by chemical modification.
  Evidence (PMID 16176262; Homo sapiens): 3-Hydroxyacyl-CoA dehydrogenase (HAD) functions in mitochondrial fatty acid beta-oxidation by catalyzing the oxidation of straight chain 3-hydroxyacyl-CoAs.
- ACSM3 (Acyl-coenzyme A synthetase ACSM3, mitochondrial) up-regulates the quantity of AMP (small molecule) by chemical modification.
  Evidence (PMID 40953271; Homo sapiens): Acyl-CoA synthetase medium-chain family member 3 (ACSM3) mainly accounts for catalyzing the MCFAs to produce the corresponding acyl-CoA, which is crucial for FAO
- ACSM3 up-regulates the quantity of butyryl-CoA(4-) (small molecule) by chemical modification.
  Evidence (PMID 40953271; Homo sapiens): Acyl-CoA synthetase medium-chain family member 3 (ACSM3) mainly accounts for catalyzing the MCFAs to produce the corresponding acyl-CoA, which is crucial for FAO
- MECR (Enoyl-[acyl-carrier-protein] reductase, mitochondrial) up-regulates the quantity of decanoyl-CoA (small molecule) by chemical modification.
  Evidence (PMID 18479707; Homo sapiens): The mitochondrial FAS II pathway includes a 2-enoyl thioester reductase (ETR1), also known as MECR. This enzyme (MECR/ETR1, EC 1.3.1.38) catalyzes in the fatty acid elongation cycle in the last step, which is the NADPH-dependent reduction of the Cα–Cβ double bond of the enoyl–ACP substrate molecule (Fig. 1).
- MECR up-regulates the quantity of NADP(3-) (small molecule) by chemical modification.
  Evidence (PMID 18479707; Homo sapiens): The mitochondrial FAS II pathway includes a 2-enoyl thioester reductase (ETR1), also known as MECR. This enzyme (MECR/ETR1, EC 1.3.1.38) catalyzes in the fatty acid elongation cycle in the last step, which is the NADPH-dependent reduction of the Cα–Cβ double bond of the enoyl–ACP substrate molecule (Fig. 1).
- Trifunctional enzyme (complex: HADHA, HADHB) up-regulates the quantity of acetyl-CoA(4-) (small molecule) by chemical modification.
  Evidence (PMID 29551309; Homo sapiens): The second step in the β-oxidation of fatty acids is the hydration of the trans-double bond to generate a 3-l-hydroxyacyl-coA ester, catalyzed by enoyl-coA hydratase. In the third step, 3-l-hydroxyacyl-coA dehydrogenase catalyzes the oxidation of the 3-l-hydroxyacyl-coA ester to a 3-ketoacyl-coA intermediate while NADH is generated from NAD+. The fourth and final step is the thiolytic cleavage of the chain by a ketothiolase, generating acetyl-coA and a fatty-acyl-coA two carbon atoms shorter. This shortened acyl-coA ester may start again the oxidation cycle. (Fig. 3) In humans, a single enzyme catalyzes the three last steps in the β-oxidation of long-chain fatty acids, the mitochondrial trifunctional protein (MTP) complex
- Trifunctional enzyme (complex) up-regulates the quantity of 3-oxopalmitoyl-CoA (small molecule) by chemical modification.
  Evidence (PMID 29551309; Homo sapiens): The second step in the β-oxidation of fatty acids is the hydration of the trans-double bond to generate a 3-l-hydroxyacyl-coA ester, catalyzed by enoyl-coA hydratase. In the third step, 3-l-hydroxyacyl-coA dehydrogenase catalyzes the oxidation of the 3-l-hydroxyacyl-coA ester to a 3-ketoacyl-coA intermediate while NADH is generated from NAD+. The fourth and final step is the thiolytic cleavage of the chain by a ketothiolase, generating acetyl-coA and a fatty-acyl-coA two carbon atoms shorter. This shortened acyl-coA ester may start again the oxidation cycle. (Fig. 3) In humans, a single enzyme catalyzes the three last steps in the β-oxidation of long-chain fatty acids, the mitochondrial trifunctional protein (MTP) complex
- Trifunctional enzyme (complex) up-regulates the quantity of NADH(2-) (small molecule) by chemical modification.
  Evidence (PMID 29551309; Homo sapiens): The second step in the β-oxidation of fatty acids is the hydration of the trans-double bond to generate a 3-l-hydroxyacyl-coA ester, catalyzed by enoyl-coA hydratase. In the third step, 3-l-hydroxyacyl-coA dehydrogenase catalyzes the oxidation of the 3-l-hydroxyacyl-coA ester to a 3-ketoacyl-coA intermediate while NADH is generated from NAD+. The fourth and final step is the thiolytic cleavage of the chain by a ketothiolase, generating acetyl-coA and a fatty-acyl-coA two carbon atoms shorter. This shortened acyl-coA ester may start again the oxidation cycle. (Fig. 3) In humans, a single enzyme catalyzes the three last steps in the β-oxidation of long-chain fatty acids, the mitochondrial trifunctional protein (MTP) complex
- Trifunctional enzyme (complex) up-regulates the quantity of decanoyl-CoA (small molecule) by chemical modification.
  Evidence (PMID 29551309; Homo sapiens): The second step in the β-oxidation of fatty acids is the hydration of the trans-double bond to generate a 3-l-hydroxyacyl-coA ester, catalyzed by enoyl-coA hydratase. In the third step, 3-l-hydroxyacyl-coA dehydrogenase catalyzes the oxidation of the 3-l-hydroxyacyl-coA ester to a 3-ketoacyl-coA intermediate while NADH is generated from NAD+. The fourth and final step is the thiolytic cleavage of the chain by a ketothiolase, generating acetyl-coA and a fatty-acyl-coA two carbon atoms shorter. This shortened acyl-coA ester may start again the oxidation cycle. (Fig. 3) In humans, a single enzyme catalyzes the three last steps in the β-oxidation of long-chain fatty acids, the mitochondrial trifunctional protein (MTP) complex
- Trifunctional enzyme (complex) up-regulates the quantity of octanoyl-CoA (small molecule) by chemical modification.
  Evidence (PMID 29551309; Homo sapiens): The second step in the β-oxidation of fatty acids is the hydration of the trans-double bond to generate a 3-l-hydroxyacyl-coA ester, catalyzed by enoyl-coA hydratase. In the third step, 3-l-hydroxyacyl-coA dehydrogenase catalyzes the oxidation of the 3-l-hydroxyacyl-coA ester to a 3-ketoacyl-coA intermediate while NADH is generated from NAD+. The fourth and final step is the thiolytic cleavage of the chain by a ketothiolase, generating acetyl-coA and a fatty-acyl-coA two carbon atoms shorter. This shortened acyl-coA ester may start again the oxidation cycle. (Fig. 3) In humans, a single enzyme catalyzes the three last steps in the β-oxidation of long-chain fatty acids, the mitochondrial trifunctional protein (MTP) complex
- Trifunctional enzyme (complex) up-regulates the quantity of hexanoyl-CoA(4-) (small molecule) by chemical modification.
  Evidence (PMID 29551309; Homo sapiens): The second step in the β-oxidation of fatty acids is the hydration of the trans-double bond to generate a 3-l-hydroxyacyl-coA ester, catalyzed by enoyl-coA hydratase. In the third step, 3-l-hydroxyacyl-coA dehydrogenase catalyzes the oxidation of the 3-l-hydroxyacyl-coA ester to a 3-ketoacyl-coA intermediate while NADH is generated from NAD+. The fourth and final step is the thiolytic cleavage of the chain by a ketothiolase, generating acetyl-coA and a fatty-acyl-coA two carbon atoms shorter. This shortened acyl-coA ester may start again the oxidation cycle. (Fig. 3) In humans, a single enzyme catalyzes the three last steps in the β-oxidation of long-chain fatty acids, the mitochondrial trifunctional protein (MTP) complex
- Trifunctional enzyme (complex) up-regulates the quantity of lauroyl-CoA(4-) (small molecule) by chemical modification.
  Evidence (PMID 29551309; Homo sapiens): The second step in the β-oxidation of fatty acids is the hydration of the trans-double bond to generate a 3-l-hydroxyacyl-coA ester, catalyzed by enoyl-coA hydratase. In the third step, 3-l-hydroxyacyl-coA dehydrogenase catalyzes the oxidation of the 3-l-hydroxyacyl-coA ester to a 3-ketoacyl-coA intermediate while NADH is generated from NAD+. The fourth and final step is the thiolytic cleavage of the chain by a ketothiolase, generating acetyl-coA and a fatty-acyl-coA two carbon atoms shorter. This shortened acyl-coA ester may start again the oxidation cycle. (Fig. 3) In humans, a single enzyme catalyzes the three last steps in the β-oxidation of long-chain fatty acids, the mitochondrial trifunctional protein (MTP) complex
- Trifunctional enzyme (complex) up-regulates the quantity of 3-oxotetradecanoyl-CoA (small molecule) by chemical modification.
  Evidence (PMID 29551309; Homo sapiens): The second step in the β-oxidation of fatty acids is the hydration of the trans-double bond to generate a 3-l-hydroxyacyl-coA ester, catalyzed by enoyl-coA hydratase. In the third step, 3-l-hydroxyacyl-coA dehydrogenase catalyzes the oxidation of the 3-l-hydroxyacyl-coA ester to a 3-ketoacyl-coA intermediate while NADH is generated from NAD+. The fourth and final step is the thiolytic cleavage of the chain by a ketothiolase, generating acetyl-coA and a fatty-acyl-coA two carbon atoms shorter. This shortened acyl-coA ester may start again the oxidation cycle. (Fig. 3) In humans, a single enzyme catalyzes the three last steps in the β-oxidation of long-chain fatty acids, the mitochondrial trifunctional protein (MTP) complex
- Trifunctional enzyme (complex) up-regulates the quantity of butyryl-CoA(4-) (small molecule) by chemical modification.
  Evidence (PMID 29551309; Homo sapiens): The second step in the β-oxidation of fatty acids is the hydration of the trans-double bond to generate a 3-l-hydroxyacyl-coA ester, catalyzed by enoyl-coA hydratase. In the third step, 3-l-hydroxyacyl-coA dehydrogenase catalyzes the oxidation of the 3-l-hydroxyacyl-coA ester to a 3-ketoacyl-coA intermediate while NADH is generated from NAD+. The fourth and final step is the thiolytic cleavage of the chain by a ketothiolase, generating acetyl-coA and a fatty-acyl-coA two carbon atoms shorter. This shortened acyl-coA ester may start again the oxidation cycle. (Fig. 3) In humans, a single enzyme catalyzes the three last steps in the β-oxidation of long-chain fatty acids, the mitochondrial trifunctional protein (MTP) complex
- Trifunctional enzyme (complex) up-regulates the quantity of (S)-3-hydroxytetradecanoyl-CoA (small molecule) by chemical modification.
  Evidence (PMID 29551309; Homo sapiens): In humans, a single enzyme catalyzes the three last steps in the β-oxidation of long-chain fatty acids, the mitochondrial trifunctional protein (MTP) complex. The second step in the β-oxidation of fatty acids is the hydration of the trans-double bond to generate a 3-l-hydroxyacyl-coA ester, catalyzed by enoyl-coA hydratase.
- Trifunctional enzyme (complex) up-regulates the quantity of myristoyl-CoA(4-) (small molecule) by chemical modification.
  Evidence (PMID 29551309; Homo sapiens): The second step in the β-oxidation of fatty acids is the hydration of the trans-double bond to generate a 3-l-hydroxyacyl-coA ester, catalyzed by enoyl-coA hydratase. In the third step, 3-l-hydroxyacyl-coA dehydrogenase catalyzes the oxidation of the 3-l-hydroxyacyl-coA ester to a 3-ketoacyl-coA intermediate while NADH is generated from NAD+. The fourth and final step is the thiolytic cleavage of the chain by a ketothiolase, generating acetyl-coA and a fatty-acyl-coA two carbon atoms shorter. This shortened acyl-coA ester may start again the oxidation cycle. (Fig. 3) In humans, a single enzyme catalyzes the three last steps in the β-oxidation of long-chain fatty acids, the mitochondrial trifunctional protein (MTP) complex
- Trifunctional enzyme (complex) up-regulates the quantity of (S)-3-hydroxypalmitoyl-CoA (small molecule) by chemical modification.
  Evidence (PMID 30850536; Homo sapiens): Membrane-bound mitochondrial trifunctional protein (TFP) catalyzes β-oxidation of long chain fatty acyl-CoAs, employing 2-enoyl-CoA hydratase (ECH), 3- hydroxyl-CoA dehydrogenase (HAD), and 3-ketothiolase (KT) activities consecutively.
- trans-dec-2-enoyl-CoA (small molecule) up-regulates the quantity of (S)-3-hydroxydecanoyl-CoA (small molecule) as its precursor.
  Evidence (PMID 40804397; Homo sapiens): The ECHS1 (short-chain enoyl-CoA hydratase 1) gene is critical for mitochondrial fatty acid β-oxidation and branched-chain amino acid metabolism. In particular, enzymatic assays and molecular characterization from the late 20th to early 21st century confirmed that ECHS1 catalyzes the hydration of short-chain enoyl-CoA, a key step in mitochondrial β-oxidation, essential for metabolic stability.
- trans-dec-2-enoyl-CoA (small molecule) up-regulates the quantity of decanoyl-CoA (small molecule) as its precursor.
  Evidence (PMID 18479707; Homo sapiens): The mitochondrial FAS II pathway includes a 2-enoyl thioester reductase (ETR1), also known as MECR. This enzyme (MECR/ETR1, EC 1.3.1.38) catalyzes in the fatty acid elongation cycle in the last step, which is the NADPH-dependent reduction of the Cα–Cβ double bond of the enoyl–ACP substrate molecule (Fig. 1).
- (S)-3-hydroxybutanoyl-CoA (small molecule) up-regulates the quantity of acetoacetyl-CoA(4-) (small molecule) as its precursor.
  Evidence (PMID 16176262; Homo sapiens): 3-Hydroxyacyl-CoA dehydrogenase (HAD) functions in mitochondrial fatty acid beta-oxidation by catalyzing the oxidation of straight chain 3-hydroxyacyl-CoAs.
- 3-oxopalmitoyl-CoA (small molecule) up-regulates the quantity of myristoyl-CoA(4-) (small molecule) as its precursor.
  Evidence (PMID 29551309; Homo sapiens): The second step in the β-oxidation of fatty acids is the hydration of the trans-double bond to generate a 3-l-hydroxyacyl-coA ester, catalyzed by enoyl-coA hydratase. In the third step, 3-l-hydroxyacyl-coA dehydrogenase catalyzes the oxidation of the 3-l-hydroxyacyl-coA ester to a 3-ketoacyl-coA intermediate while NADH is generated from NAD+. The fourth and final step is the thiolytic cleavage of the chain by a ketothiolase, generating acetyl-coA and a fatty-acyl-coA two carbon atoms shorter. This shortened acyl-coA ester may start again the oxidation cycle. (Fig. 3) In humans, a single enzyme catalyzes the three last steps in the β-oxidation of long-chain fatty acids, the mitochondrial trifunctional protein (MTP) complex
- octanoyl-CoA (small molecule) up-regulates the quantity of trans-oct-2-enoyl-CoA(4-) (small molecule) as its precursor.
  Evidence (PMID 3035565; Homo sapiens): Medium-chain acyl-CoA dehydrogenase (MCAD; acyl-CoA: (acceptor) 2,3- oxidoreductase, EC 1.3.99.3) is one of three similar enzymes that catalyze the initial step of fatty acid beta-oxidation.
- (S)-3-hydroxypalmitoyl-CoA (small molecule) up-regulates the quantity of 3-oxopalmitoyl-CoA (small molecule) as its precursor.
  Evidence (PMID 29551309; Homo sapiens): The second step in the β-oxidation of fatty acids is the hydration of the trans-double bond to generate a 3-l-hydroxyacyl-coA ester, catalyzed by enoyl-coA hydratase. In the third step, 3-l-hydroxyacyl-coA dehydrogenase catalyzes the oxidation of the 3-l-hydroxyacyl-coA ester to a 3-ketoacyl-coA intermediate while NADH is generated from NAD+. The fourth and final step is the thiolytic cleavage of the chain by a ketothiolase, generating acetyl-coA and a fatty-acyl-coA two carbon atoms shorter. This shortened acyl-coA ester may start again the oxidation cycle. (Fig. 3) In humans, a single enzyme catalyzes the three last steps in the β-oxidation of long-chain fatty acids, the mitochondrial trifunctional protein (MTP) complex
- (S)-3-hydroxytetradecanoyl-CoA (small molecule) up-regulates the quantity of 3-oxotetradecanoyl-CoA (small molecule) as its precursor.
  Evidence (PMID 29551309; Homo sapiens): The second step in the β-oxidation of fatty acids is the hydration of the trans-double bond to generate a 3-l-hydroxyacyl-coA ester, catalyzed by enoyl-coA hydratase. In the third step, 3-l-hydroxyacyl-coA dehydrogenase catalyzes the oxidation of the 3-l-hydroxyacyl-coA ester to a 3-ketoacyl-coA intermediate while NADH is generated from NAD+. The fourth and final step is the thiolytic cleavage of the chain by a ketothiolase, generating acetyl-coA and a fatty-acyl-coA two carbon atoms shorter. This shortened acyl-coA ester may start again the oxidation cycle. (Fig. 3) In humans, a single enzyme catalyzes the three last steps in the β-oxidation of long-chain fatty acids, the mitochondrial trifunctional protein (MTP) complex
- 3-oxohexanoyl-CoA (small molecule) up-regulates the quantity of butyryl-CoA(4-) (small molecule) as its precursor.
  Evidence (PMID 29551309; Homo sapiens): The second step in the β-oxidation of fatty acids is the hydration of the trans-double bond to generate a 3-l-hydroxyacyl-coA ester, catalyzed by enoyl-coA hydratase. In the third step, 3-l-hydroxyacyl-coA dehydrogenase catalyzes the oxidation of the 3-l-hydroxyacyl-coA ester to a 3-ketoacyl-coA intermediate while NADH is generated from NAD+. The fourth and final step is the thiolytic cleavage of the chain by a ketothiolase, generating acetyl-coA and a fatty-acyl-coA two carbon atoms shorter. This shortened acyl-coA ester may start again the oxidation cycle. (Fig. 3) In humans, a single enzyme catalyzes the three last steps in the β-oxidation of long-chain fatty acids, the mitochondrial trifunctional protein (MTP) complex
- (S)-3-hydroxylauroyl-CoA (small molecule) up-regulates the quantity of 3-oxolauroyl-CoA (small molecule) as its precursor.
  Evidence (PMID 16176262; Homo sapiens): 3-Hydroxyacyl-CoA dehydrogenase (HAD) functions in mitochondrial fatty acid beta-oxidation by catalyzing the oxidation of straight chain 3-hydroxyacyl-CoAs.
- trans-tetradec-2-enoyl-CoA (small molecule) up-regulates the quantity of (S)-3-hydroxytetradecanoyl-CoA (small molecule) as its precursor.
  Evidence (PMID 29551309; Homo sapiens): In humans, a single enzyme catalyzes the three last steps in the β-oxidation of long-chain fatty acids, the mitochondrial trifunctional protein (MTP) complex. The second step in the β-oxidation of fatty acids is the hydration of the trans-double bond to generate a 3-l-hydroxyacyl-coA ester, catalyzed by enoyl-coA hydratase.
- 3-oxolauroyl-CoA (small molecule) up-regulates the quantity of decanoyl-CoA (small molecule) as its precursor.
  Evidence (PMID 29551309; Homo sapiens): The second step in the β-oxidation of fatty acids is the hydration of the trans-double bond to generate a 3-l-hydroxyacyl-coA ester, catalyzed by enoyl-coA hydratase. In the third step, 3-l-hydroxyacyl-coA dehydrogenase catalyzes the oxidation of the 3-l-hydroxyacyl-coA ester to a 3-ketoacyl-coA intermediate while NADH is generated from NAD+. The fourth and final step is the thiolytic cleavage of the chain by a ketothiolase, generating acetyl-coA and a fatty-acyl-coA two carbon atoms shorter. This shortened acyl-coA ester may start again the oxidation cycle. (Fig. 3) In humans, a single enzyme catalyzes the three last steps in the β-oxidation of long-chain fatty acids, the mitochondrial trifunctional protein (MTP) complex
- 3-oxooctanoyl-CoA (small molecule) up-regulates the quantity of hexanoyl-CoA(4-) (small molecule) as its precursor.
  Evidence (PMID 29551309; Homo sapiens): The second step in the β-oxidation of fatty acids is the hydration of the trans-double bond to generate a 3-l-hydroxyacyl-coA ester, catalyzed by enoyl-coA hydratase. In the third step, 3-l-hydroxyacyl-coA dehydrogenase catalyzes the oxidation of the 3-l-hydroxyacyl-coA ester to a 3-ketoacyl-coA intermediate while NADH is generated from NAD+. The fourth and final step is the thiolytic cleavage of the chain by a ketothiolase, generating acetyl-coA and a fatty-acyl-coA two carbon atoms shorter. This shortened acyl-coA ester may start again the oxidation cycle. (Fig. 3) In humans, a single enzyme catalyzes the three last steps in the β-oxidation of long-chain fatty acids, the mitochondrial trifunctional protein (MTP) complex
- (S)-3-hydroxyhexanoyl-CoA (small molecule) up-regulates the quantity of 3-oxohexanoyl-CoA (small molecule) as its precursor.
  Evidence (PMID 16176262; Homo sapiens): 3-Hydroxyacyl-CoA dehydrogenase (HAD) functions in mitochondrial fatty acid beta-oxidation by catalyzing the oxidation of straight chain 3-hydroxyacyl-CoAs.
- (S)-3-hydroxydecanoyl-CoA (small molecule) up-regulates the quantity of 3-oxodecanoyl-CoA (small molecule) as its precursor.
  Evidence (PMID 16176262; Homo sapiens): 3-Hydroxyacyl-CoA dehydrogenase (HAD) functions in mitochondrial fatty acid beta-oxidation by catalyzing the oxidation of straight chain 3-hydroxyacyl-CoAs.
- decanoyl-CoA (small molecule) up-regulates the quantity of trans-dec-2-enoyl-CoA (small molecule) as its precursor.
  Evidence (PMID 3035565; Homo sapiens): Medium-chain acyl-CoA dehydrogenase (MCAD; acyl-CoA: (acceptor) 2,3- oxidoreductase, EC 1.3.99.3) is one of three similar enzymes that catalyze the initial step of fatty acid beta-oxidation.
- 3-oxodecanoyl-CoA (small molecule) up-regulates the quantity of octanoyl-CoA (small molecule) as its precursor.
  Evidence (PMID 29551309; Homo sapiens): The second step in the β-oxidation of fatty acids is the hydration of the trans-double bond to generate a 3-l-hydroxyacyl-coA ester, catalyzed by enoyl-coA hydratase. In the third step, 3-l-hydroxyacyl-coA dehydrogenase catalyzes the oxidation of the 3-l-hydroxyacyl-coA ester to a 3-ketoacyl-coA intermediate while NADH is generated from NAD+. The fourth and final step is the thiolytic cleavage of the chain by a ketothiolase, generating acetyl-coA and a fatty-acyl-coA two carbon atoms shorter. This shortened acyl-coA ester may start again the oxidation cycle. (Fig. 3) In humans, a single enzyme catalyzes the three last steps in the β-oxidation of long-chain fatty acids, the mitochondrial trifunctional protein (MTP) complex
- (S)-3-hydroxyoctanoyl-CoA (small molecule) up-regulates the quantity of 3-oxooctanoyl-CoA (small molecule) as its precursor.
  Evidence (PMID 16176262; Homo sapiens): 3-Hydroxyacyl-CoA dehydrogenase (HAD) functions in mitochondrial fatty acid beta-oxidation by catalyzing the oxidation of straight chain 3-hydroxyacyl-CoAs.
- 3-oxotetradecanoyl-CoA (small molecule) up-regulates the quantity of lauroyl-CoA(4-) (small molecule) as its precursor.
  Evidence (PMID 29551309; Homo sapiens): The second step in the β-oxidation of fatty acids is the hydration of the trans-double bond to generate a 3-l-hydroxyacyl-coA ester, catalyzed by enoyl-coA hydratase. In the third step, 3-l-hydroxyacyl-coA dehydrogenase catalyzes the oxidation of the 3-l-hydroxyacyl-coA ester to a 3-ketoacyl-coA intermediate while NADH is generated from NAD+. The fourth and final step is the thiolytic cleavage of the chain by a ketothiolase, generating acetyl-coA and a fatty-acyl-coA two carbon atoms shorter. This shortened acyl-coA ester may start again the oxidation cycle. (Fig. 3) In humans, a single enzyme catalyzes the three last steps in the β-oxidation of long-chain fatty acids, the mitochondrial trifunctional protein (MTP) complex
- acetoacetyl-CoA(4-) (small molecule) up-regulates the quantity of acetyl-CoA(4-) (small molecule) as its precursor.
  Evidence (PMID 31268215; Homo sapiens): The mitochondrial acetoacetyl‐CoA thiolase (commonly known as β‐ketothiolase [T2]; EC 2.3.1.9; encoded by the ACAT1 gene) is a ubiquitous and important enzyme for ketone body synthesis and degradation as well as in isoleucine catabolismIn the biosynthetic direction, thiolases catalyze the formation of a carbon‐carbon bond through a Claisen condensation mechanism (from two acetyl‐CoA molecules) and in the reverse, degradative direction a C‐C bond is broken through thiolysis (in the presence of CoA), resulting in chain shortening of the acyl chain by two carbon atoms (in case the substrate is an unbranched acyl chain) or by three atoms (in case the substrate is a 2‐methyl‐branched acyl chain), such as for example catalyzed by the T2
- acetyl-CoA(4-) (small molecule) up-regulates the quantity of 3-oxo-fatty acyl-CoA (small molecule) as its precursor.
  Evidence (PMID 38656551; Homo sapiens): Acetyl-CoAacyltransferase2 (ACAA2) is a key enzyme in the fatty acid oxidation pathway that catalyzes the final step of mitochondrial β oxidation, which plays an important role in fatty acid metabolism.
- trans-dodec-2-enoyl-CoA(4-) (small molecule) up-regulates the quantity of (S)-3-hydroxylauroyl-CoA (small molecule) as its precursor.
  Evidence (PMID 40804397; Homo sapiens): The ECHS1 (short-chain enoyl-CoA hydratase 1) gene is critical for mitochondrial fatty acid β-oxidation and branched-chain amino acid metabolism. In particular, enzymatic assays and molecular characterization from the late 20th to early 21st century confirmed that ECHS1 catalyzes the hydration of short-chain enoyl-CoA, a key step in mitochondrial β-oxidation, essential for metabolic stability.
- crotonoyl-CoA(4-) (small molecule) up-regulates the quantity of (S)-3-hydroxybutanoyl-CoA (small molecule) as its precursor.
  Evidence (PMID 40804397; Homo sapiens): The ECHS1 (short-chain enoyl-CoA hydratase 1) gene is critical for mitochondrial fatty acid β-oxidation and branched-chain amino acid metabolism. In particular, enzymatic assays and molecular characterization from the late 20th to early 21st century confirmed that ECHS1 catalyzes the hydration of short-chain enoyl-CoA, a key step in mitochondrial β-oxidation, essential for metabolic stability.
- butyryl-CoA(4-) (small molecule) up-regulates the quantity of crotonoyl-CoA(4-) (small molecule) as its precursor.
  Evidence (PMID 11134486; Homo sapiens): Short-chain acyl-CoA dehydrogenase (SCAD) (EC 1.3.99.2) is the first enzyme of the mitochondrial short-chain β-oxidation spiral catalyzing the dehydrogenation of C4 and C6 fatty acids
- lauroyl-CoA(4-) (small molecule) up-regulates the quantity of trans-dodec-2-enoyl-CoA(4-) (small molecule) as its precursor.
  Evidence (PMID 18227065; Homo sapiens): Very-long-chain acyl-CoA dehydrogenase (VLCAD) is a member of the family of acyl-CoA dehydrogenases (ACADs). Very-long-chain acyl-CoA dehydrogenase (VLCAD)3 is one of five acyl-CoA dehydrogenases (ACADs) that catalyze the initial, rate-limiting step of mitochondrial fatty acid β-oxidation, with distinct but overlapping fatty acyl chain-length specificities.When myristoyl-CoA was added, the yellow enzyme solution turned colorless, indicating that the enzyme flavin was reduced by the substrate.
- myristoyl-CoA(4-) (small molecule) up-regulates the quantity of trans-tetradec-2-enoyl-CoA (small molecule) as its precursor.
  Evidence (PMID 18227065; Homo sapiens): Very-long-chain acyl-CoA dehydrogenase (VLCAD) is a member of the family of acyl-CoA dehydrogenases (ACADs). Very-long-chain acyl-CoA dehydrogenase (VLCAD)3 is one of five acyl-CoA dehydrogenases (ACADs) that catalyze the initial, rate-limiting step of mitochondrial fatty acid β-oxidation, with distinct but overlapping fatty acyl chain-length specificities.When myristoyl-CoA was added, the yellow enzyme solution turned colorless, indicating that the enzyme flavin was reduced by the substrate.
- (E)-hexadec-2-enoyl-CoA(4-) (small molecule) up-regulates the quantity of (S)-3-hydroxypalmitoyl-CoA (small molecule) as its precursor.
  Evidence (PMID 30850536; Homo sapiens): Membrane-bound mitochondrial trifunctional protein (TFP) catalyzes β-oxidation of long chain fatty acyl-CoAs, employing 2-enoyl-CoA hydratase (ECH), 3- hydroxyl-CoA dehydrogenase (HAD), and 3-ketothiolase (KT) activities consecutively.
- trans-hex-2-enoyl-CoA(4-) (small molecule) up-regulates the quantity of (S)-3-hydroxyhexanoyl-CoA (small molecule) as its precursor.
  Evidence (PMID 40804397; Homo sapiens): The ECHS1 (short-chain enoyl-CoA hydratase 1) gene is critical for mitochondrial fatty acid β-oxidation and branched-chain amino acid metabolism. In particular, enzymatic assays and molecular characterization from the late 20th to early 21st century confirmed that ECHS1 catalyzes the hydration of short-chain enoyl-CoA, a key step in mitochondrial β-oxidation, essential for metabolic stability.
- trans-oct-2-enoyl-CoA(4-) (small molecule) up-regulates the quantity of (S)-3-hydroxyoctanoyl-CoA (small molecule) as its precursor.
  Evidence (PMID 40804397; Homo sapiens): The ECHS1 (short-chain enoyl-CoA hydratase 1) gene is critical for mitochondrial fatty acid β-oxidation and branched-chain amino acid metabolism. In particular, enzymatic assays and molecular characterization from the late 20th to early 21st century confirmed that ECHS1 catalyzes the hydration of short-chain enoyl-CoA, a key step in mitochondrial β-oxidation, essential for metabolic stability.
- hexanoyl-CoA(4-) (small molecule) up-regulates the quantity of trans-hex-2-enoyl-CoA(4-) (small molecule) as its precursor.
  Evidence (PMID 21237683; Homo sapiens): Long-chain fatty acids are an important source of energy in muscle and heart where the acyl-CoA dehydrogenases (ACADs) participate in consecutive cycles of β-oxidation to generate acetyl-CoA and reducing equivalents for generating energy.

Genes: ACAA2, ACADL, ACADM, ACADS, ACADVL, ACAT1, ACSM3, ECHS1, HADH, HADHA, HADHB, MECR